Organism: Thermobifida fusca (strain YX)

Sub-pathway: riboflavin from 2-hydroxy-3-oxobutyl phosphate and 5-amino-6-(D-ribitylamino)uracil
Step 1 of 2: 6,7-dimethyl-8-ribityllumazine synthase, gene ribH (Tfu_1081), UniProt Q47QZ8, EC 2.5.1.78
  (2S)-2-hydroxy-3-oxobutyl phosphate + 5-amino-6-(D-ribitylamino)uracil = 6,7-dimethyl-8-(1-D-ribityl)lumazine + phosphate + 2 H2O + H(+) [RHEA:26152]
  Function: Catalyzes the formation of 6,7-dimethyl-8-ribityllumazine by condensation of 5-amino-6-(D-ribitylamino)uracil with 3,4-dihydroxy-2-butanone 4-phosphate. This is the penultimate step in the biosynthesis of riboflavin.
  Evidence for the pathway: by sequence model

Pathway: riboflavin biosynthesis (cofactor biosynthesis) in Thermobifida fusca (strain YX).
